MNXR121474: 2-(omega-methylthio)alkylmalate dehydratase

Reaction: 2-(2-methylsulfanyl)ethylmaleate (MNXM164095) + H2O (WATER) = 2-(2-methylsulfanyl)ethylmalate (MNXM3441)
Mass and charge balanced.
Compounds:
- 2-(2-methylsulfanyl)ethylmaleate (MNXM164095; chebi:133499), C7H8O4S, charge -2, SMILES CSCC/C(=C/C(=O)[O-])C(=O)[O-]
- H2O (WATER; mnx:WATER), H2O, charge 0, SMILES [H]O[H]
- 2-(2-methylsulfanyl)ethylmalate (MNXM3441; chebi:58816), C7H10O5S, charge -2, SMILES CSCCC(O)(CC(=O)[O-])C(=O)[O-]
EC numbers: 4.2.1.170 (2-(omega-methylthio)alkylmalate dehydratase)

The same reaction in each source database:
- MetaCyc RXN-18182: 2-[(2'-methylsulfanyl)ethyl]malate <=> 2-[(2'-methylsulfanyl)ethyl]maleate + H2O
- Rhea 50648: 2-(2-methylsulfanyl)ethylmalate = 2-(2-methylsulfanyl)ethylmaleate + H2O
- ModelSEED rxn46433: 2-(2'-Methylthio)ethylmalate = H2O + 2-[(2'-methylsulfanyl)ethyl]maleate
